NLRP3 inflammasome induction by mtROS
Neuroinflammation in Age-Related Neurodegenerative Diseases: Role of Mitochondrial Oxidative Stress. Xenia Abadin, et al. Antioxidants (Basel). 2024 Dec;13(12). PMC11672511, F4

NLRP3 inflammasome induction by mtROS. The mtROS generated in complexes I and III of the electron transport chain confer the priming signal necessary for the NLRP3 inflammasome activation. The cytosolic spread of mtROS activates redox-sensitive transcription factors, such as NF-κB, which stimulate the expression of inflammasome-related genes. Additionally, excessive production of mtROS causes oxidative modifications of mitochondrial proteins, mtDNA, and membrane lipids such as cardiolipin, which favor inflammasome assembly. ox-mtDNA release requires a TLR-dependent priming signal that triggers mtDNA replication through IRF1-mediated induction of CMPK2, an enzyme responsible for dNTPs supply. Dysfunctional mitochondria also engage the NRF2-ARE signaling pathway and mitophagy, which inhibit inflammasome assembly. Abbreviations: ARE, antioxidant response element; CMPK2, cytidine/uridine monophosphate kinase 2; IRF1, interferon regulatory factor 1; NF-κB, nuclear factor kappa B; NRF2, nuclear factor-erythroid 2 (NFE2) p45-related factor 2; dNTPs, deoxynucleotide triphosphates; TLR, toll-like receptor

Text mining of the figure suggests these Homo sapiens genes: IRF1, TNF, CMPK2, NLRP3, NEK7
